MNXR196669: reaction in the MetaNetX namespace

Reaction: D-Man-beta-(1->4)-GlcA-beta-(1->2)-D-Man-alpha-(1->3)-D-Glc-beta-(1->4)-D-Glc-alpha-PP-Und (MNXM1371555) + phosphoenolpyruvate (MNXM73) = 4,6-CH3(COO-)C-D-Man-beta-(1->4)-GlcA-beta-(1->2)-D-Man-alpha-(1->3)-D-Glc-beta-(1->4)-D-Glc-alpha-1-diphospho-ditrans,octacis-undecaprenol (MNXM14681) + phosphate (MNXM9)
Mass and charge balanced.
Compounds:
- D-Man-beta-(1->4)-GlcA-beta-(1->2)-D-Man-alpha-(1->3)-D-Glc-beta-(1->4)-D-Glc-alpha-PP-Und (MNXM1371555; metacycM:CPD-12772), C85H137O33P2, charge -3, SMILES C/C=C(/C)CC/C=C(/C)CC/C=C(/C)CC/C=C(/C)CC/C=C(/C)CC/C=C(/C)CC/C=C(/C)CC/C=C(/C)CC/C=C(\C)CC/C=C(\C)CC/C=C(\C)COP(=O)([O-])OP(=O)([O-])O[C@H]1O[C@H](CO)[C@@H](O[C@@H]2O[C@H](CO)[C@@H](O)[C@H](O[C@H]3O[C@H](CO)[C@@H](O)[C@H](O)[C@@H]3O[C@@H]3O[C@H](C(=O)[O-])[C@@H](O[C@@H]4O[C@H](CO)[C@@H](O)[C@H](O)[C@@H]4O)[C@H](O)[C@H]3O)[C@H]2O)[C@H](O)[C@H]1O
- phosphoenolpyruvate (MNXM73; chebi:58702), C3H2O6P, charge -3, SMILES C=C(OP(=O)([O-])[O-])C(=O)[O-]
- 4,6-CH3(COO-)C-D-Man-beta-(1->4)-GlcA-beta-(1->2)-D-Man-alpha-(1->3)-D-Glc-beta-(1->4)-D-Glc-alpha-1-diphospho-ditrans,octacis-undecaprenol (MNXM14681; metacycM:CPD-13262), C88H138O35P2, charge -4, SMILES C/C=C(/C)CC/C=C(/C)CC/C=C(/C)CC/C=C(/C)CC/C=C(/C)CC/C=C(/C)CC/C=C(/C)CC/C=C(/C)CC/C=C(\C)CC/C=C(\C)CC/C=C(\C)COP(=O)([O-])OP(=O)([O-])O[C@H]1O[C@H](CO)[C@@H](O[C@@H]2O[C@H](CO)[C@@H](O)[C@H](O[C@H]3O[C@H](CO)[C@@H](O)[C@H](O)[C@@H]3O[C@@H]3O[C@H](C(=O)[O-])[C@@H](O[C@@H]4O[C@@H]5COC(C)(C(=O)[O-])O[C@H]5[C@H](O)[C@@H]4O)[C@H](O)[C@H]3O)[C@H]2O)[C@H](O)[C@H]1O
- phosphate (MNXM9; chebi:43474), HO4P, charge -2, SMILES [H]OP(=O)([O-])[O-]
EC numbers: 2.5.1

The same reaction in each source database:
- MetaCyc RXN-12324: D-Man-beta-(1->4)-GlcA-beta-(1->2)-D-Man-alpha-(1->3)-D-Glc-beta-(1->4)-D-Glc-alpha-PP-Und + phosphoenolpyruvate = 4,6-CH3(COO-)C-D-Man-beta-(1->4)-GlcA-beta-(1->2)-D-Man-alpha-(1->3)-D-Glc-beta-(1->4)-D-Glc-alpha-1-diphospho-ditrans,octacis-undecaprenol + phosphate
